Automatic matches of the figure's words to Homo sapiens gene names (unchecked): PIK3CA, PIK3R5, PIK3CD, PTK2, PIK3R6, PIK3R4, SRC, PIK3CB, MAPK3, PIK3R3, MAPK1, PTPN11, PIK3CG, PTPN6

Caption: SHP-1 and SHP-2 are phosphatases that can play opposite roles in the regulation of signalling pathways. (A). In cancer, a SHP-2 activating mutation or SHP-2 stimulation by oncogenic signals results in the activation of oncogenic pathways such as the RAS/ERK and SRC pathway. (B) Inhibitors that specifically target SHP-2 or have higher affinity for SHP-2 than for SHP-1 can lead to inhibition of these pathways, shifting the balance towards tumour suppression.
Paper: Signalling by protein phosphatases and drug development: a systems-centred view. Lan K. Nguyen, et al. FEBS J. ;280(2):751-765. PMC3368988, F1
Pathway figure: SHP-1 and SHP-2 are phosphatases that can play opposite roles in the regulation of signalling pathways
